Pyruvate fermentation to lactate in Macaca fascicularis (Crab-eating macaque) (Cynomolgus monkey)

Class: Fermentation

Sub-pathway: (S)-lactate from pyruvate
Step 1 of 1: L-lactate dehydrogenase A chain, gene LDHA, UniProt Q9BE24, EC 1.1.1.27, 1.1.1.-
  (S)-lactate + NAD(+) <=> pyruvate + NADH + H(+) [RHEA:23444]
  2-oxoglutarate + NADH + H(+) => (S)-2-hydroxyglutarate + NAD(+) [RHEA:57172]
  Location: Cytoplasm
  Function: Interconverts simultaneously and stereospecifically pyruvate and lactate with concomitant interconversion of NADH and NAD(+). Can also use 2-oxoglutarate as substrate and catalyze the reduction of 2-oxoglutarate to L-2-hydroxyglutarate.
  Evidence for the pathway: by similarity
Step 1 of 1: L-lactate dehydrogenase A-like 6B, gene LDHAL6B, UniProt Q4R816, EC 1.1.1.27
  (S)-lactate + NAD(+) = pyruvate + NADH + H(+) [RHEA:23444]
  Function: Catalyzes the interconversion of L-lactate and pyruvate with nicotinamide adenine dinucleotide NAD(+) as a coenzyme.
Step 1 of 1: L-lactate dehydrogenase B chain, gene LDHB, UniProt Q4R5B6, EC 1.1.1.27
  (S)-lactate + NAD(+) <=> pyruvate + NADH + H(+) [RHEA:23444]
  Location: Cytoplasm. Mitochondrion inner membrane; Peripheral membrane protein
  Function: Interconverts simultaneously and stereospecifically pyruvate and lactate with concomitant interconversion of NADH and NAD(+).
  Evidence for the pathway: by similarity
